Ortholog: universal stress protein B
KEGG ortholog K06144
Symbol: uspB

Functional classification
  KEGG Orthology (KO) > Brite Hierarchies > Protein families: signaling and cellular processes > Transporters
  Transporters > Other transporters > Others

Genes in model organisms
  Escherichia coli K-12 MG1655: uspB

Cross-references
  TC: 9.B.4.1.1

References
  Farewell A et al. uspB, a new sigmaS-regulated gene in Escherichia coli which is required for stationary-phase resistance to ethanol. J Bacteriol 180:6140-7 (1998) PMID:9829921
